# Magnesium transporter NIPA4 (gene NIPAL4, UniProt Q0D2K0, HMDBP11861, locus 5q33.3); also called Ichthyin, NIPA-like protein 4, Non-imprinted in Prader-Willi/Angelman syndrome region protein 4

Organism: Homo sapiens
Specific function: Acts as a Mg(2+) transporter. Can also transport other divalent cations such as Ba(2+), Mn(2+), Sr(2+) and Co(2+) but to a much less extent than Mg(2+) (By similarity). May be a receptor for ligands (trioxilins A3 and B3) from the hepoxilin pathway.

## Gene Ontology
Cellular component: integral to membrane
Molecular function: magnesium ion transmembrane transporter activity